Protein: STAT1 (signal transducer and activator of transcription 1)
Species: Homo sapiens
Database: PhosphoSitePlus regulatory sites
Protein type: DNA-binding; Transcription factor
UniProt: P42224

Modified sites with a known effect (14):
- R31 dimethylation: DSFPMEIrQYLAQWL | domain STAT_int | process: transcription, altered | PMID 11257227
- R31 monomethylation: DSFPMEIrQYLAQWL | domain STAT_int | function: molecular association, regulation | process: transcription, induced; transcription, altered | protein binding: PIAS1 (disrupted); PTPN2 (induced) | note: modulates the duration of STAT1 Y701 phosphorylation | PMID 11257227; 12171910
- K110 ubiquitylation: MIIYSCLkEERKILE | function: molecular association, regulation | process: transcription, induced | protein binding: STAT1 (induced); JAK1 (induced) | PMID 32814877
- T387 phosphorylation: FNILGTHtKVMNMEE | domain STAT_bind | function: intracellular localization; phosphorylation | process: transcription, altered | other binding: DNA (disrupted) | note: increased level of Tyr phosphorylation  in T387A muatnt; DNA binding activity increased in T387A mutant | PMID 33096415
- K410 acetylation: EFRHLQLkEQKNAGT | domain STAT_bind | function: molecular association, regulation; intracellular localization; phosphorylation | process: cell growth, inhibited; apoptosis, induced; transcription, induced; signaling pathway regulation; transcription, inhibited | protein binding: PPAR-gamma (induced); NFkB-p65 (induced) | other binding: DNA (induced); DNA (disrupted) | note: induces dephosphorylation STAT1, regulates STAT1-associated cytokine signaling; CD36 expression; association with NFkB inhibits NFkB-DNA binding ; inhibition of transcription and nuclear import is a result of its disruption of DNA binding, and nuclear import signal. and not acetylation | PMID 16481475; 19171783; 21576370; 26504087
- K413 acetylation: HLQLKEQkNAGTRTN | domain STAT_bind | function: molecular association, regulation; intracellular localization; phosphorylation | process: cell growth, inhibited; apoptosis, induced; transcription, induced; signaling pathway regulation; transcription, inhibited | protein binding: PPAR-gamma (induced); NFkB-p65 (induced) | other binding: DNA (induced); DNA (disrupted) | note: induces dephosphorylation STAT1, regulates STAT1-associated cytokine signaling; CD36 expression; association with NFkB inhibits NFkB-DNA binding ; inhibition of transcription and nuclear import is a result of its disruption of DNA binding, and nuclear import signal. and not acetylation | PMID 16481475; 19171783; 21576370; 26504087
- K511 ubiquitylation: WQFSSVTkRGLNVDQ | function: ubiquitination | protein binding: IFNAR2 (disrupted) | note: linear ubiquitination of K511 and K652 and inhibits interaction with INFAR2, INF-I stimulation removes STAT1 linear ubiquitination, viruses upregulate HOIP and STAT1 linear ubiquitination | PMID 32123171
- K525 monomethylation: QLNMLGEkLLGPNAS | function: activity, induced; molecular association, regulation; phosphorylation | process: transcription, induced | other binding: DNA (induced) | note: induces interferon antiviral activity | PMID 28753426
- K652 ubiquitylation: PDIIRNYkVMAAENI | domain SH2 | function: ubiquitination | protein binding: IFNAR2 (disrupted) | note: linear ubiquitination of K511 and K652 and inhibits interaction with INFAR2, INF-I stimulation removes STAT1 linear ubiquitination, viruses upregulate HOIP and STAT1 linear ubiquitination | PMID 32123171
- Y701 phosphorylation: DGPKGTGyIKTELIS | function: activity, induced; protein degradation; sumoylation; molecular association, regulation; intracellular localization; protein conformation | process: cell cycle regulation; carcinogenesis, induced; carcinogenesis, altered; carcinogenesis, inhibited; cell growth, inhibited; transcription, induced; signaling pathway regulation; transcription, altered; cell differentiation, altered; apoptosis, inhibited; transcription, inhibited; cell growth, altered | protein binding: STAT2 (induced); PIAS1 (induced); STAT1 (induced); DUX4 (induced) | other binding: DNA (induced); DNA (disrupted) | note: regulates IFN-gamma signaling; PIAS1 inhibits DNA binding activity of STAT1. | PMID 10921891; 11023524; 11316742; 11777927; 11823427; 12637327; 12807916; 14688135; 14962955; 15051500; 15767445; 15994321; 17442890; 18566411; 19088846; 19174562; 23043228; 24882218; 25921060; 32814877; 32878895; 33208444; 33472080; 34233951; 34358560; 34379505; 35154579; 35196494; 35361236; 35568036; 35705809; 36166512; 36203966; 36288705; 36603579; 37092726; 37145144; 37189117; 37933920; 8197134; 9724754
- K703 sumoylation: PKGTGYIkTELISVS | function: molecular association, regulation; phosphorylation | process: signaling pathway regulation; transcription, inhibited | other binding: DNA (disrupted) | note: selective transcription of IFN-gamma mediated genes; inhibits phosphorylation at Y701, regulates IFN-gamma signaling | PMID 12855578; 15761017; 17277783; 19174562; 23043228; 37933920
- S708 phosphorylation: YIKTELIsVSEVHPS | process: transcription, induced | PMID 24882218
- S727 phosphorylation: TDNLLPMsPEEFDEV | domain STAT1_TAZ2bind | function: activity, induced; sumoylation; molecular association, regulation; intracellular localization | process: cell cycle regulation; carcinogenesis, induced; cell growth, inhibited; cell motility, induced; apoptosis, induced; transcription, induced; signaling pathway regulation; transcription, altered; cell growth, induced; apoptosis, inhibited; cell growth, altered | protein binding: PIAS1 (induced); BRCA1 (induced) | other binding: DNA (induced) | PMID 10792030; 11438544; 11777927; 11884587; 12637327; 12807916; 14962955; 15051500; 15322115; 15994321; 16799645; 17897103; 21303487; 21398617; 21878628; 31988137; 32814877; 33727660; 33747209; 34626802; 35196494; 36113429; 36154299; 36342456; 37272165; 38383447; 7543024
- T749 phosphorylation: EFDSMMNtV______ | function: molecular association, regulation | process: RNA stability, induced; transcription, induced | other binding: DNA (induced) | note: enhances binding to promoter of ARID5A and IL12B | PMID 32209697
